Relations of Homo sapiens SAP18 in Comparative Toxicogenomics Database, through Pathway Commons
Gene-to-gene relations here were derived automatically, often by joining two papers through a shared chemical. They need not mean that one gene acts on the other.

SAP18 has its expression controlled by INS [PMID 28628672].
SAP18 has its state changed by AQP7 [PMID 11972053, 32406909]; AQP9 [PMID 11972053, 19341753, 32406909]; AS3MT [PMID 28537708, 32406909]; CTSL [PMID 23968587, 32406909]; GSTO1 [PMID 16930657, 32406909]; PNP [PMID 12928150, 19248796, 32406909]; SLCO1B1 [PMID 16479312, 32406909].
SAP18 is affected by (-)-epigallocatechin 3-gallate [PMID 22079256]; 17beta-estradiol [PMID 15223131]; 2,2',4,4'-Tetrabromodiphenyl ether [PMID 31675489]; 2,4,6-tribromophenol [PMID 31675489]; 2,4-dibromophenyl 2,4,6-tribromophenyl ether [PMID 31675489]; 3,3',5,5'-tetrabromobisphenol A [PMID 31675489]; 3-isobutyl-1-methyl-7H-xanthine [PMID 28628672]; CD437 [PMID 12958071]; Copper [PMID 24690739]; acrylamide [PMID 32763439]; aristolochic acid A [PMID 33212167]; arsenite(3-) [PMID 32406909]; benzo[a]pyrene [PMID 27901495]; benzo[a]pyrene diol epoxide I [PMID 19150397]; bisphenol A [PMID 28628672]; cyclosporin A [PMID 25562108]; dexamethasone [PMID 28628672]; dicrotophos [PMID 28302478]; disulfiram [PMID 24690739]; diuron [PMID 35967413]; formaldehyde [PMID 23649840]; fulvestrant [PMID 31601247]; indometacin [PMID 28628672]; ivermectin [PMID 32959892]; lead(0) [PMID 19921347].
SAP18 is affected by methyl methanesulfonate [PMID 23649840, 26011545]; methylisothiazolinone [PMID 31629900]; potassium chromate [PMID 22079256]; quercetin [PMID 21632981]; quercitrin [PMID 25193878]; ribonucleotide; sunitinib [PMID 31533062]; tert-butyl hydroperoxide [PMID 15336504]; urethane [PMID 28818685].
SAP18 is in a complex with G3BP1.